A KEGG ortholog group

Reactions catalysed:
* UDP-6-sulfoquinovose + 1,2-Diacyl-sn-glycerol <=> Sulfoquinovosyldiacylglycerol + UDP (R06867)

Pathways:
* Glycerolipid metabolism (map00561)
* Sulfoquinovose metabolism (map00566)
* Metabolic pathways (map01100)
* Biosynthesis of secondary metabolites (map01110)

Modules:
* Sulfoquinovosyldiacylglycerol (SQDG) biosynthesis, glucose-1P => SQDG (M01048)

Functional classification:
* KEGG Orthology (KO) > Brite Hierarchies > Protein families: metabolism > Glycosyltransferases
* Glycosyltransferases > Glycolipid biosynthesis > Glycoglycerolipid
* Glycosyltransferase reactions [br08203.html] > Other reactions

This ortholog is sulfoquinovosyltransferase.
KEGG ortholog K06119
Symbol: SQD2
EC: 2.4.1.-

Genes in model organisms:
* Arabidopsis thaliana (thale cress): SQD2
* Oryza sativa japonica (Japanese rice): 4325452, 4332345, 4342163
* Synechocystis sp. PCC 6803: slr0384

Cross-references:
* COG: COG0438
* GO: 0046510
* CAZy: GT4

References:
* Yu B et al. Arabidopsis disrupted in SQD2 encoding sulfolipid synthase is impaired in phosphate-limited growth. Proc Natl Acad Sci U S A 99:5732-7 (2002) doi:10.1073/pnas.082696499
* Guler S et al. A cyanobacterial gene, sqdX, required for biosynthesis of the sulfolipid sulfoquinovosyldiacylglycerol. J Bacteriol 182:543-5 (2000) doi:10.1128/JB.182.2.543-545.2000
